# Staphylococcus aureus infection - Homo sapiens (human)
KEGG pathway hsa05150
Organism: Homo sapiens (human) (Eukaryotes > Animals > Mammals > Primates)
Class: Human Diseases > Infectious disease: bacterial

Staphylococcus aureus can cause multiple forms of infections ranging from superficial skin infections to food poisoning and life-threatening infections. The organism has several ways to divert the effectiveness of the immune system: secreting immune modulating proteins that inhibit complement activation and neutrophil chemotaxis or lysis, modulating the sensitivity to cationic antimicrobial peptides (such as defensin) by increasing the positive net charge of its cytoplasmic membrane, and expression of superantigens that prevent development of a normal immune response or cause an emetic response when ingested.

[Interactions and regulation]
- Key: -> activation, -| inhibition, => induced expression, =| repressed expression, --- binding, -+- dissociation, ..> indirect effect, -/- lost interaction, ... state change.
- CFH -| the complex of C3 + CFB
- MBL2 --- MASP2/MASP1
- MASP2/MASP1 -> C4A/C4B
- the complex of C4A/C4B + C2 -> C3
- C3 -> C5; C3AR1
- C5 -> C5AR1
- CFD --- the complex of C3 + CFB
- PLG -| IGH; C3
- IGH -> the complex of C1S + C1R + C1QA/C1QB/C1QC; FCGR1A group (FCGR1A, FCGR2A, FCGR2B, FCGR3A, FCGR3B, FCGR2C)
- the complex of C1S + C1R + C1QA/C1QB/C1QC -> C4A/C4B
- CFI -| C3
- IGH -> FCAR
- FMLP is linked to FPR2/FPR3 and FPR1 (relation type not given)
- ICAM1 --- the complex of ITGB2 + ITGAL/ITGAM
- SELP --- SELPLG
- Lipoteichoic acid is linked to PTAFR (relation type not given)
- PTAFR -> IL10 (indirect effect)

[Genes]
- DEFB4B (100289462): defensin beta 4B [K21100]
- C4B_2 (100293534): complement component 4B (Chido/Rodgers blood group), copy 2 [K03989]
- 100653049: keratin, type I cuticular Ha4 [K07604]
- IGH (102723407): immunoglobulin heavy variable 4-38-2-like [K06856]
- MASP2 (10747): MBL associated serine protease 2 [K03993; EC 3.4.21.104]
- C4A_2 (110384692): 6p21.33 complement C4A (Rodgers blood group)-like [K03989]
- KRT40 (125115): keratin 40 [K07604]
- KRT25 (147183): keratin 25 [K07604]
- KRT28 (162605): keratin 28 [K07604]
- DEFA1 (1667): defensin alpha 1 [K05230]
- DEFA3 (1668): defensin alpha 3 [K05230]
- DEFA4 (1669): defensin alpha 4 [K05230]
- DEFA5 (1670): defensin alpha 5 [K05230]
- DEFA6 (1671): defensin alpha 6 [K05230]
- DEFB1 (1672): defensin beta 1 [K23125]
- DEFB4A (1673): defensin beta 4A [K21100]
- CFD (1675): complement factor D [K01334; EC 3.4.21.46]
- DSG1 (1828): desmoglein 1 [K07596]
- KRT24 (192666): keratin 24 [K07604]
- FCAR (2204): Fc alpha receptor [K06513]
- FCGR1A (2209): Fc gamma receptor Ia [K06498]
- FCGR2A (2212): Fc gamma receptor IIa [K06472]
- FCGR2B (2213): Fc gamma receptor IIb [K12560]
- FCGR3A (2214): Fc gamma receptor IIIa [K06463]
- FCGR3B (2215): Fc gamma receptor IIIb [K06463]
- FGG (2266): fibrinogen gamma chain [K03905]
- FPR1 (2357): formyl peptide receptor 1 [K04172]
- FPR2 (2358): formyl peptide receptor 2 [K04173]
- FPR3 (2359): formyl peptide receptor 3 [K04173]
- KRT23 (25984): keratin 23 [K07604]
- CFH (3075): complement factor H [K04004]
- HLA-DMA (3108): major histocompatibility complex, class II, DM alpha [K06752]
- HLA-DMB (3109): major histocompatibility complex, class II, DM beta [K06752]
- HLA-DOA (3111): major histocompatibility complex, class II, DO alpha [K06752]
- HLA-DOB (3112): major histocompatibility complex, class II, DO beta [K06752]
- HLA-DPA1 (3113): major histocompatibility complex, class II, DP alpha 1 [K06752]
- HLA-DPB1 (3115): major histocompatibility complex, class II, DP beta 1 [K06752]
- HLA-DQA1 (3117): major histocompatibility complex, class II, DQ alpha 1 [K06752]
- HLA-DQA2 (3118): major histocompatibility complex, class II, DQ alpha 2 [K06752]
- HLA-DQB1 (3119): major histocompatibility complex, class II, DQ beta 1 [K06752]
- HLA-DQB2 (3120): major histocompatibility complex, class II, DQ beta 2 [K06752]
- HLA-DRA (3122): major histocompatibility complex, class II, DR alpha [K06752]
- HLA-DRB1 (3123): major histocompatibility complex, class II, DR beta 1 [K06752]
- HLA-DRB3 (3125): major histocompatibility complex, class II, DR beta 3 [K06752]
- HLA-DRB4 (3126): major histocompatibility complex, class II, DR beta 4 [K06752]
- HLA-DRB5 (3127): major histocompatibility complex, class II, DR beta 5 [K06752]
- ICAM1 (3383): intercellular adhesion molecule 1 [K06490]
- KRT27 (342574): keratin 27 [K07604]
- CFI (3426): complement factor I [K01333; EC 3.4.21.45]
- KRT26 (353288): keratin 26 [K07604]
- IL10 (3586): interleukin 10 [K05443]
- ITGAL (3683): integrin subunit alpha L [K05718]
- ITGAM (3684): integrin subunit alpha M [K06461]
- ITGB2 (3689): integrin subunit beta 2 [K06464]
- KRT9 (3857): keratin 9 [K07604]
- KRT10 (3858): keratin 10 [K07604]
- KRT12 (3859): keratin 12 [K07604]
- KRT13 (3860): keratin 13 [K07604]
- KRT14 (3861): keratin 14 [K07604]
- KRT15 (3866): keratin 15 [K07604]
- KRT16 (3868): keratin 16 [K07604]
- KRT17 (3872): keratin 17 [K07604]
- KRT18 (3875): keratin 18 [K07604]
- KRT19 (3880): keratin 19 [K07604]
- KRT31 (3881): keratin 31 [K07604]
- KRT32 (3882): keratin 32 [K07604]
- KRT33A (3883): keratin 33A [K07604]
- KRT33B (3884): keratin 33B [K07604]
- KRT34 (3885): keratin 34 [K07604]
- KRT35 (3886): keratin 35 [K07604]
- KRT39 (390792): keratin 39 [K07604]
- DEFB103A (414325): defensin beta 103A [K23126]
- MBL2 (4153): mannose binding lectin 2 [K03991]
- PLG (5340): plasminogen [K01315; EC 3.4.21.7]
- KRT20 (54474): keratin 20 [K07604]
- DEFB103B (55894): defensin beta 103B [K23126]
- MASP1 (5648): MBL associated serine protease 1 [K03992; EC 3.4.21.-]
- PTAFR (5724): platelet activating factor receptor [K04279]
- CFB (629): complement factor B [K01335; EC 3.4.21.47]
- SELP (6403): selectin P [K06496]
- SELPLG (6404): selectin P ligand [K06544]
- C1QA (712): complement C1q A chain [K03986]
- C1QB (713): complement C1q B chain [K03987]
- C1QC (714): complement C1q C chain [K03988]
- C1R (715): complement C1r [K01330; EC 3.4.21.41]
- C1S (716): complement C1s [K01331; EC 3.4.21.42]
- C2 (717): complement C2 [K01332; EC 3.4.21.43]
- C3 (718): complement C3 [K03990]
- C3AR1 (719): complement C3a receptor 1 [K04009]
- C4A (720): complement C4A (Chido/Rodgers blood group) [K03989]
- C4B (721): complement C4B (Chido/Rodgers blood group) [K03989]
- C5 (727): complement C5 [K03994]
- C5AR1 (728): complement C5a receptor 1 [K04010]
- DEFA1B (728358): defensin alpha 1B [K05230]
- CAMP (820): cathelicidin antimicrobial peptide [K13916]
- KRT38 (8687): keratin 38 [K07604]
- KRT37 (8688): keratin 37 [K07604]
- KRT36 (8689): keratin 36 [K07604]
- FCGR2C (9103): Fc gamma receptor IIc (gene/pseudogene) [K16824]

[Compounds on the reference map, across all species]
FMLP; Lipoteichoic acid

[Diseases]
- Vancomycin-resistant Staphylococcal aureus (VRSA) infection (H00331)
- Methicillin-resistant Staphylococcal aureus (MRSA) infection (H00330)
- Methicillin-sensitive Staphylococcus aureus (MSSA) infection (H01409)

[Related pathways]
- Complement and coagulation cascades; T cell receptor signaling pathway; B cell receptor signaling pathway

[References]
- Foster TJ. Colonization and infection of the human host by staphylococci: adhesion, survival and immune evasion. Vet Dermatol 20:456-70 (2009) doi:10.1111/j.1365-3164.2009.00825.x
- Foster TJ. Immune evasion by staphylococci. Nat Rev Microbiol 3:948-58 (2005) doi:10.1038/nrmicro1289
- Laarman A et al. Complement inhibition by gram-positive pathogens: molecular mechanisms and therapeutic implications. J Mol Med 88:115-20 (2010) doi:10.1007/s00109-009-0572-y
- Rooijakkers SH et al. Staphylococcal innate immune evasion. Trends Microbiol 13:596-601 (2005) doi:10.1016/j.tim.2005.10.002
- Iwatsuki K et al. Staphylococcal cutaneous infections: invasion, evasion and aggression. J Dermatol Sci 42:203-14 (2006) doi:10.1016/j.jdermsci.2006.03.011
- Torres BA et al. Superantigens: the good, the bad, and the ugly. Exp Biol Med (Maywood) 226:164-76 (2001) doi:10.1177/153537020122600303
- Atkins KL et al. S. aureus IgG-binding proteins SpA and Sbi: host specificity and mechanisms of immune complex formation. Mol Immunol 45:1600-11 (2008) doi:10.1016/j.molimm.2007.10.021
- Silverman GJ and Goodyear CS. Confounding B-cell defences: lessons from a staphylococcal superantigen. Nat Rev Immunol 6:465-75 (2006) doi:10.1038/nri1853
- Goodyear CS and Silverman GJ. Staphylococcal toxin induced preferential and prolonged in vivo deletion of innate-like B lymphocytes. Proc Natl Acad Sci U S A 101:11392-7 (2004) doi:10.1073/pnas.0404382101
- Haupt K et al. The Staphylococcus aureus protein Sbi acts as a complement inhibitor and forms a tripartite complex with host complement Factor H and C3b. PLoS Pathog 4:e1000250 (2008) doi:10.1371/journal.ppat.1000250
- Bokarewa MI et al. Staphylococcus aureus: Staphylokinase. Int J Biochem Cell Biol 38:504-9 (2006) doi:10.1016/j.biocel.2005.07.005
- Rooijakkers SH et al. Immune evasion by a staphylococcal complement inhibitor that acts on C3 convertases. Nat Immunol 6:920-7 (2005) doi:10.1038/ni1235
- Rooijakkers SH et al. Structural and functional implications of the alternative complement pathway C3 convertase stabilized by a staphylococcal inhibitor. Nat Immunol 10:721-7 (2009) doi:10.1038/ni.1756
- Jongerius I et al. Staphylococcal complement evasion by various convertase-blocking molecules. J Exp Med 204:2461-71 (2007) doi:10.1084/jem.20070818
- Hair PS et al. Staphylococcus aureus clumping factor A binds to complement regulator factor I and increases factor I cleavage of C3b. J Infect Dis 198:125-33 (2008) doi:10.1086/588825
- Higgins J et al. Clumping factor A of Staphylococcus aureus inhibits phagocytosis by human polymorphonuclear leucocytes. FEMS Microbiol Lett 258:290-6 (2006) doi:10.1111/j.1574-6968.2006.00229.x
- Laursen NS et al. Structural basis for inhibition of complement C5 by the SSL7 protein from Staphylococcus aureus. Proc Natl Acad Sci U S A 107:3681-6 (2010) doi:10.1073/pnas.0910565107
- Ramsland PA et al. Structural basis for evasion of IgA immunity by Staphylococcus aureus revealed in the complex of SSL7 with Fc of human IgA1. Proc Natl Acad Sci U S A 104:15051-6 (2007) doi:10.1073/pnas.0706028104
- de Haas CJ et al. Chemotaxis inhibitory protein of Staphylococcus aureus, a bacterial antiinflammatory agent. J Exp Med 199:687-95 (2004) doi:10.1084/jem.20031636
- Prat C et al. A new staphylococcal anti-inflammatory protein that antagonizes the formyl peptide receptor-like 1. J Immunol 177:8017-26 (2006) doi:10.4049/jimmunol.177.11.8017
- Bestebroer J et al. Staphylococcal superantigen-like 5 binds PSGL-1 and inhibits P-selectin-mediated neutrophil rolling. Blood 109:2936-43 (2007) doi:10.1182/blood-2006-06-015461
- Chung MC et al. The crystal structure of staphylococcal superantigen-like protein 11 in complex with sialyl Lewis X reveals the mechanism for cell binding and immune inhibition. Mol Microbiol 66:1342-55 (2007) doi:10.1111/j.1365-2958.2007.05989.x
- Chavakis T et al. Staphylococcus aureus extracellular adherence protein serves as anti-inflammatory factor by inhibiting the recruitment of host leukocytes. Nat Med 8:687-93 (2002) doi:10.1038/nm728
- Li M et al. Gram-positive three-component antimicrobial peptide-sensing system. Proc Natl Acad Sci U S A 104:9469-74 (2007) doi:10.1073/pnas.0702159104
- Sieprawska-Lupa M et al. Degradation of human antimicrobial peptide LL-37 by Staphylococcus aureus-derived proteinases. Antimicrob Agents Chemother 48:4673-9 (2004) doi:10.1128/AAC.48.12.4673-4679.2004
- Fraser JD and Proft T. The bacterial superantigen and superantigen-like proteins. Immunol Rev 225:226-43 (2008) doi:10.1111/j.1600-065X.2008.00681.x
- Yamaguchi T et al. Identification of the Staphylococcus aureus etd pathogenicity island which encodes a novel exfoliative toxin, ETD, and EDIN-B. Infect Immun 70:5835-45 (2002) doi:10.1128/IAI.70.10.5835-5845.2002
- Pazgier M et al. Human beta-defensins. Cell Mol Life Sci 63:1294-313 (2006) doi:10.1007/s00018-005-5540-2
- Zhang Q et al. Staphylococcal lipoteichoic acid inhibits delayed-type hypersensitivity reactions via the platelet-activating factor receptor. J Clin Invest 115:2855-61 (2005) doi:10.1172/JCI25429
- Lehrer RI. Primate defensins. Nat Rev Microbiol 2:727-38 (2004) doi:10.1038/nrmicro976
